# Phosphoribosylformylglycinamidine cyclo-ligase (gene PURM, UniProt Q4L580, HMDBP13474); also called AIR synthase, AIRS, Phosphoribosyl-aminoimidazole synthetase

Organism: Staphylococcus haemolyticus JCSC1435
EC: 6.3.3.1
Domains: AIRS (PF00586), AIRS_C (PF02769)

## Pathways
Biosynthesis of secondary metabolites (map01110); IMP biosynthesis via de novo pathway; Purine metabolism (map00230)

## Associated metabolites
Acetamidine

## Gene Ontology
Biological process: 'de novo' IMP biosynthetic process
Cellular component: cytoplasm
Molecular function: ATP binding; phosphoribosylformylglycinamidine cyclo-ligase activity

## References
PMID 16237012